Guanabenz
KEGG compound C07034

Properties
* Formula: C8H8Cl2N4
* Exact mass: 230.0126
* Mol weight: 231.08

Comment
* Same as: D04375

Cross-references
* CAS: 5051-62-7
* PubChem: 9246
* ChEBI: 5553
* NIKKAJI: J9.632F
